Sodium nitrite (cpd30687) in ModelSEED biochemistry

Formed in:
- Sodium nitrite [inside] <=> Sodium nitrite [outside] (rxn39129)